A mathematical model (Homo sapiens)

436. v445 2(EGF:ErbB1)#P:GAP +  (Shc#P):Grb2   -> 2(EGF:ErbB1)#P:GAP:(Shc#P):Grb2  k37 kd37: 2(EGF:ErbB1)_P:GAP [plasma membrane] + (Shc_P):Grb2 <=> 2(EGF:ErbB1)_P:GAP:(Shc_P):Grb2 [plasma membrane]
   rate = k37 * c15 * c39 - kd37 * c34
437. v446 2(EGF:ErbB1)#P:GAP +  (Shc#P)   -> 2(EGF:ErbB1)#P:GAP:(Shc#P)  k37 kd37: 2(EGF:ErbB1)_P:GAP [endosomal membrane] + (Shc_P) <=> 2(EGF:ErbB1)_P:GAP:(Shc_P) [endosomal membrane]
   rate = k37 * c17 * c40 - kd37 * c64
438. v447 2(EGF:ErbB1)#P:GAP +  (Shc#P):Grb2   -> 2(EGF:ErbB1)#P:GAP:(Shc#P):Grb2  k37 kd37: 2(EGF:ErbB1)_P:GAP [endosomal membrane] + (Shc_P):Grb2 <=> 2(EGF:ErbB1)_P:GAP:(Shc_P):Grb2 [endosomal membrane]
   rate = k37 * c17 * c39 - kd37 * c65
439. v448 (ErbB1:ErbB2)#P:GAP +  (Shc#P)   -> (ErbB1:ErbB2)#P:GAP:(Shc#P)  k37 kd37: (ErbB1:ErbB2)_P:GAP [plasma membrane] + (Shc_P) <=> (ErbB1:ErbB2)_P:GAP:(Shc_P) [plasma membrane]
   rate = k37 * c151 * c40 - kd37 * c180
440. v449 (ErbB1:ErbB3)#P:GAP +  (Shc#P)   -> (ErbB1:ErbB3)#P:GAP:(Shc#P)  k37 kd37: (ErbB1:ErbB3)_P:GAP [plasma membrane] + (Shc_P) <=> (ErbB1:ErbB3)_P:GAP:(Shc_P) [plasma membrane]
   rate = k37 * c152 * c40 - kd37 * c181
441. v450 (ErbB1:ErbB4)#P:GAP +  (Shc#P)   -> (ErbB1:ErbB4)#P:GAP:(Shc#P)  k37 kd37: (ErbB1:ErbB4)_P:GAP [plasma membrane] + (Shc_P) <=> (ErbB1:ErbB4)_P:GAP:(Shc_P) [plasma membrane]
   rate = k37 * c153 * c40 - kd37 * c182
442. v451 (ErbB1:ErbB2)#P:GAP +  (Shc#P)   -> (ErbB1:ErbB2)#P:GAP:(Shc#P)  k37 kd37: (ErbB1:ErbB2)_P:GAP [endosomal membrane] + (Shc_P) <=> (ErbB1:ErbB2)_P:GAP:(Shc_P) [endosomal membrane]
   rate = k37 * c165 * c40 - kd37 * c183
443. v452 (ErbB1:ErbB3)#P:GAP +  (Shc#P)   -> (ErbB1:ErbB3)#P:GAP:(Shc#P)  k37 kd37: (ErbB1:ErbB3)_P:GAP [endosomal membrane] + (Shc_P) <=> (ErbB1:ErbB3)_P:GAP:(Shc_P) [endosomal membrane]
   rate = k37 * c166 * c40 - kd37 * c184
444. v453 (ErbB1:ErbB4)#P:GAP +  (Shc#P)   -> (ErbB1:ErbB4)#P:GAP:(Shc#P)  k37 kd37: (ErbB1:ErbB4)_P:GAP [endosomal membrane] + (Shc_P) <=> (ErbB1:ErbB4)_P:GAP:(Shc_P) [endosomal membrane]
   rate = k37 * c167 * c40 - kd37 * c185
445. v454 (ErbB1:ErbB2)#P:GAP +  (Shc#P):Grb2   -> (ErbB1:ErbB2)#P:GAP:(Shc#P):Grb2  k37 kd37: (ErbB1:ErbB2)_P:GAP [plasma membrane] + (Shc_P):Grb2 <=> (ErbB1:ErbB2)_P:GAP:(Shc_P):Grb2 [plasma membrane]
   rate = k37 * c151 * c39 - kd37 * c189
446. v455 (ErbB1:ErbB3)#P:GAP +  (Shc#P):Grb2   -> (ErbB1:ErbB3)#P:GAP:(Shc#P):Grb2  k37 kd37: (ErbB1:ErbB3)_P:GAP [plasma membrane] + (Shc_P):Grb2 <=> (ErbB1:ErbB3)_P:GAP:(Shc_P):Grb2 [plasma membrane]
   rate = k37 * c152 * c39 - kd37 * c190
447. v456 (ErbB1:ErbB4)#P:GAP +  (Shc#P):Grb2   -> (ErbB1:ErbB4)#P:GAP:(Shc#P):Grb2  k37 kd37: (ErbB1:ErbB4)_P:GAP [plasma membrane] + (Shc_P):Grb2 <=> (ErbB1:ErbB4)_P:GAP:(Shc_P):Grb2 [plasma membrane]
   rate = k37 * c153 * c39 - kd37 * c191
448. v457 (ErbB1:ErbB2)#P:GAP +  (Shc#P):Grb2   -> (ErbB1:ErbB2)#P:GAP:(Shc#P):Grb2  k37 kd37: (ErbB1:ErbB2)_P:GAP [endosomal membrane] + (Shc_P):Grb2 <=> (ErbB1:ErbB2)_P:GAP:(Shc_P):Grb2 [endosomal membrane]
   rate = k37 * c165 * c39 - kd37 * c192
449. v458 (ErbB1:ErbB3)#P:GAP +  (Shc#P):Grb2   -> (ErbB1:ErbB3)#P:GAP:(Shc#P):Grb2  k37 kd37: (ErbB1:ErbB3)_P:GAP [endosomal membrane] + (Shc_P):Grb2 <=> (ErbB1:ErbB3)_P:GAP:(Shc_P):Grb2 [endosomal membrane]
   rate = k37 * c166 * c39 - kd37 * c193
450. v459 (ErbB1:ErbB4)#P:GAP +  (Shc#P):Grb2   -> (ErbB1:ErbB4)#P:GAP:(Shc#P):Grb2  k37 kd37: (ErbB1:ErbB4)_P:GAP [endosomal membrane] + (Shc_P):Grb2 <=> (ErbB1:ErbB4)_P:GAP:(Shc_P):Grb2 [endosomal membrane]
   rate = k37 * c167 * c39 - kd37 * c194
451. v460 2(ErbB2)#P:GAP +  (Shc#P)   -> 2(ErbB2)#P:GAP:(Shc#P)  k37 kd37: 2(ErbB2)_P:GAP [plasma membrane] + (Shc_P) <=> 2(ErbB2)_P:GAP:(Shc_P) [plasma membrane]
   rate = k37 * c291 * c40 - kd37 * c297
452. v461 2(ErbB2)#P:GAP +  (Shc#P)   -> 2(ErbB2)#P:GAP:(Shc#P)  k37 kd37: 2(ErbB2)_P:GAP [endosomal membrane] + (Shc_P) <=> 2(ErbB2)_P:GAP:(Shc_P) [endosomal membrane]
   rate = k37 * c293 * c40 - kd37 * c299
453. v462 2(ErbB2)#P:GAP +  (Shc#P):Grb2   -> 2(ErbB2)#P:GAP:(Shc#P):Grb2  k37 kd37: 2(ErbB2)_P:GAP [plasma membrane] + (Shc_P):Grb2 <=> 2(ErbB2)_P:GAP:(Shc_P):Grb2 [plasma membrane]
   rate = k37 * c291 * c39 - kd37 * c300
454. v463 2(ErbB2)#P:GAP +  (Shc#P):Grb2   -> 2(ErbB2)#P:GAP:(Shc#P):Grb2  k37 kd37: 2(ErbB2)_P:GAP [endosomal membrane] + (Shc_P):Grb2 <=> 2(ErbB2)_P:GAP:(Shc_P):Grb2 [endosomal membrane]
   rate = k37 * c293 * c39 - kd37 * c302
455. v464 (ErbB3:ErbB2)#P:GAP +  (Shc#P)   -> (ErbB3:ErbB2)#P:GAP:(Shc#P)  k37 kd37: (ErbB3:ErbB2)_P:GAP [plasma membrane] + (Shc_P) <=> (ErbB3:ErbB2)_P:GAP:(Shc_P) [plasma membrane]
   rate = k37 * c341 * c40 - kd37 * c351
456. v465 (ErbB3:ErbB2)#P:GAP +  (Shc#P)   -> (ErbB3:ErbB2)#P:GAP:(Shc#P)  k37 kd37: (ErbB3:ErbB2)_P:GAP [endosomal membrane] + (Shc_P) <=> (ErbB3:ErbB2)_P:GAP:(Shc_P) [endosomal membrane]
   rate = k37 * c343 * c40 - kd37 * c353
457. v466 (ErbB4:ErbB2)#P:GAP +  (Shc#P)   -> (ErbB4:ErbB2)#P:GAP:(Shc#P)  k37 kd37: (ErbB4:ErbB2)_P:GAP [plasma membrane] + (Shc_P) <=> (ErbB4:ErbB2)_P:GAP:(Shc_P) [plasma membrane]
   rate = k37 * c344 * c40 - kd37 * c354
458. v467 (ErbB4:ErbB2)#P:GAP +  (Shc#P)   -> (ErbB4:ErbB2)#P:GAP:(Shc#P)  k37 kd37: (ErbB4:ErbB2)_P:GAP [endosomal membrane] + (Shc_P) <=> (ErbB4:ErbB2)_P:GAP:(Shc_P) [endosomal membrane]
   rate = k37 * c346 * c40 - kd37 * c356
459. v468 (ErbB3:ErbB2)#P:GAP +  (Shc#P):Grb2   -> (ErbB3:ErbB2)#P:GAP:(Shc#P):Grb2  k37 kd37: (ErbB3:ErbB2)_P:GAP [plasma membrane] + (Shc_P):Grb2 <=> (ErbB3:ErbB2)_P:GAP:(Shc_P):Grb2 [plasma membrane]
   rate = k37 * c341 * c39 - kd37 * c357
460. v469 (ErbB3:ErbB2)#P:GAP +  (Shc#P):Grb2   -> (ErbB3:ErbB2)#P:GAP:(Shc#P):Grb2  k37 kd37: (ErbB3:ErbB2)_P:GAP [endosomal membrane] + (Shc_P):Grb2 <=> (ErbB3:ErbB2)_P:GAP:(Shc_P):Grb2 [endosomal membrane]
   rate = k37 * c343 * c39 - kd37 * c359
461. v470 (ErbB4:ErbB2)#P:GAP +  (Shc#P):Grb2   -> (ErbB4:ErbB2)#P:GAP:(Shc#P):Grb2  k37 kd37: (ErbB4:ErbB2)_P:GAP [plasma membrane] + (Shc_P):Grb2 <=> (ErbB4:ErbB2)_P:GAP:(Shc_P):Grb2 [plasma membrane]
   rate = k37 * c344 * c39 - kd37 * c360
462. v471 (ErbB4:ErbB2)#P:GAP +  (Shc#P):Grb2   -> (ErbB4:ErbB2)#P:GAP:(Shc#P):Grb2  k37 kd37: (ErbB4:ErbB2)_P:GAP [endosomal membrane] + (Shc_P):Grb2 <=> (ErbB4:ErbB2)_P:GAP:(Shc_P):Grb2 [endosomal membrane]
   rate = k37 * c346 * c39 - kd37 * c362
463. v472 Sos +  (Shc#P):Grb2   -> (Shc#P):Grb2:Sos  k40 kd40: Sos + (Shc_P):Grb2 <=> (Shc_P):Grb2:Sos
   rate = k40 * c24 * c39 - kd40 * c38
464. v473 Grb2:Sos +  2(EGF:ErbB1)#P:GAP:(Shc#P)  -> 2(EGF:ErbB1)#P:GAP:(Shc#P):Grb2:Sos  k41 kd41: Grb2:Sos + 2(EGF:ErbB1)_P:GAP:(Shc_P) [plasma membrane] <=> 2(EGF:ErbB1)_P:GAP:(Shc_P):Grb2:Sos [plasma membrane]
   rate = k41 * c30 * c33 - kd41 * c35
465. v474 Grb2:Sos +  2(EGF:ErbB1)#P:GAP:(Shc#P)  -> 2(EGF:ErbB1)#P:GAP:(Shc#P):Grb2:Sos  k41 kd41: Grb2:Sos + 2(EGF:ErbB1)_P:GAP:(Shc_P) [endosomal membrane] <=> 2(EGF:ErbB1)_P:GAP:(Shc_P):Grb2:Sos [endosomal membrane]
   rate = k41 * c30 * c64 - kd41 * c66
466. v475 Grb2:Sos +  (ErbB1:ErbB2)#P:GAP:(Shc#P)  -> (ErbB1:ErbB2)#P:GAP:(Shc#P):Grb2:Sos  k41 kd41: Grb2:Sos + (ErbB1:ErbB2)_P:GAP:(Shc_P) [plasma membrane] <=> (ErbB1:ErbB2)_P:GAP:(Shc_P):Grb2:Sos [plasma membrane]
   rate = k41 * c30 * c180 - kd41 * c198
467. v476 Grb2:Sos +  (ErbB1:ErbB3)#P:GAP:(Shc#P)  -> (ErbB1:ErbB3)#P:GAP:(Shc#P):Grb2:Sos  k41 kd41: Grb2:Sos + (ErbB1:ErbB3)_P:GAP:(Shc_P) [plasma membrane] <=> (ErbB1:ErbB3)_P:GAP:(Shc_P):Grb2:Sos [plasma membrane]
   rate = k41 * c30 * c181 - kd41 * c199
468. v477 Grb2:Sos +  (ErbB1:ErbB4)#P:GAP:(Shc#P)  -> (ErbB1:ErbB4)#P:GAP:(Shc#P):Grb2:Sos  k41 kd41: Grb2:Sos + (ErbB1:ErbB4)_P:GAP:(Shc_P) [plasma membrane] <=> (ErbB1:ErbB4)_P:GAP:(Shc_P):Grb2:Sos [plasma membrane]
   rate = k41 * c30 * c182 - kd41 * c200
469. v478 Grb2:Sos +  (ErbB1:ErbB2)#P:GAP:(Shc#P)  -> (ErbB1:ErbB2)#P:GAP:(Shc#P):Grb2:Sos  k41 kd41: Grb2:Sos + (ErbB1:ErbB2)_P:GAP:(Shc_P) [endosomal membrane] <=> (ErbB1:ErbB2)_P:GAP:(Shc_P):Grb2:Sos [endosomal membrane]
   rate = k41 * c30 * c183 - kd41 * c201
470. v479 Grb2:Sos +  (ErbB1:ErbB3)#P:GAP:(Shc#P)  -> (ErbB1:ErbB3)#P:GAP:(Shc#P):Grb2:Sos  k41 kd41: Grb2:Sos + (ErbB1:ErbB3)_P:GAP:(Shc_P) [endosomal membrane] <=> (ErbB1:ErbB3)_P:GAP:(Shc_P):Grb2:Sos [endosomal membrane]
   rate = k41 * c30 * c184 - kd41 * c202
471. v480 Grb2:Sos +  (ErbB1:ErbB4)#P:GAP:(Shc#P)  -> (ErbB1:ErbB4)#P:GAP:(Shc#P):Grb2:Sos  k41 kd41: Grb2:Sos + (ErbB1:ErbB4)_P:GAP:(Shc_P) [endosomal membrane] <=> (ErbB1:ErbB4)_P:GAP:(Shc_P):Grb2:Sos [endosomal membrane]
   rate = k41 * c30 * c185 - kd41 * c203
472. v481 Grb2:Sos +  2(ErbB2)#P:GAP:(Shc#P)  -> 2(ErbB2)#P:GAP:(Shc#P):Grb2:Sos  k41 kd41: Grb2:Sos + 2(ErbB2)_P:GAP:(Shc_P) [plasma membrane] <=> 2(ErbB2)_P:GAP:(Shc_P):Grb2:Sos [plasma membrane]
   rate = k41 * c30 * c297 - kd41 * c303
473. v482 Grb2:Sos +  2(ErbB2)#P:GAP:(Shc#P)  -> 2(ErbB2)#P:GAP:(Shc#P):Grb2:Sos  k41 kd41: Grb2:Sos + 2(ErbB2)_P:GAP:(Shc_P) [endosomal membrane] <=> 2(ErbB2)_P:GAP:(Shc_P):Grb2:Sos [endosomal membrane]
   rate = k41 * c30 * c299 - kd41 * c305
474. v483 Grb2:Sos +  (ErbB3:ErbB2)#P:GAP:(Shc#P)  -> (ErbB3:ErbB2)#P:GAP:(Shc#P):Grb2:Sos  k41 kd41: Grb2:Sos + (ErbB3:ErbB2)_P:GAP:(Shc_P) [plasma membrane] <=> (ErbB3:ErbB2)_P:GAP:(Shc_P):Grb2:Sos [plasma membrane]
   rate = k41 * c30 * c351 - kd41 * c363
475. v484 Grb2:Sos +  (ErbB3:ErbB2)#P:GAP:(Shc#P)  -> (ErbB3:ErbB2)#P:GAP:(Shc#P):Grb2:Sos  k41 kd41: Grb2:Sos + (ErbB3:ErbB2)_P:GAP:(Shc_P) [endosomal membrane] <=> (ErbB3:ErbB2)_P:GAP:(Shc_P):Grb2:Sos [endosomal membrane]
   rate = k41 * c30 * c353 - kd41 * c365
476. v485 Grb2:Sos +  (ErbB4:ErbB2)#P:GAP:(Shc#P)  -> (ErbB4:ErbB2)#P:GAP:(Shc#P):Grb2:Sos  k41 kd41: Grb2:Sos + (ErbB4:ErbB2)_P:GAP:(Shc_P) [plasma membrane] <=> (ErbB4:ErbB2)_P:GAP:(Shc_P):Grb2:Sos [plasma membrane]
   rate = k41 * c30 * c354 - kd41 * c366
477. v486 Grb2:Sos +  (ErbB4:ErbB2)#P:GAP:(Shc#P)  -> (ErbB4:ErbB2)#P:GAP:(Shc#P):Grb2:Sos  k41 kd41: Grb2:Sos + (ErbB4:ErbB2)_P:GAP:(Shc_P) [endosomal membrane] <=> (ErbB4:ErbB2)_P:GAP:(Shc_P):Grb2:Sos [endosomal membrane]
   rate = k41 * c30 * c356 - kd41 * c368
478. v487 Pase1 +  (Raf#P)_i  -> (Raf#P:Pase1)_i  k42 kd42: Pase1 + (Raf_P)_i <=> (Raf_P:Pase1)_i
   rate = k42 * c44 * c72 - kd42 * c73
479. v488 Pase1 +  Raf#P  -> Raf#P:Pase1  k42 kd42: Pase1 + Raf_P <=> Raf_P:Pase1
   rate = k42 * c44 * c45 - kd42 * c46
480. v489 Raf +  Pase1  -> Raf#P:Pase1  k43 kd43: Raf + Pase1 <=> Raf_P:Pase1
   rate = k43 * c41 * c44 - kd43 * c46
481. v490 Raf +  Pase1  -> (Raf#P:Pase1)_i  k43 kd43: Raf + Pase1 <=> (Raf_P:Pase1)_i
   rate = k43 * c41 * c44 - kd43 * c73
482. v491 (Raf#P)_i +  (MEK#P)_i  -> (MEK#P:Raf#P)_i  k44 kd52: (Raf_P)_i + (MEK_P)_i <=> (MEK_P:Raf_P)_i
   rate = k44 * c72 * c75 - kd52 * c76
483. v492 MEK +  (Raf#P)_i  -> (MEK:Raf#P)_i  k44 kd52: MEK + (Raf_P)_i <=> (MEK:Raf_P)_i
   rate = k44 * c47 * c72 - kd52 * c74
484. v493 MEK +  Raf#P  -> MEK:Raf#P  k44 kd52: MEK + Raf_P <=> MEK:Raf_P
   rate = k44 * c47 * c45 - kd52 * c48
485. v494 MEK#P +  Raf#P  -> MEK#P:Raf#P  k44 kd52: MEK_P + Raf_P <=> MEK_P:Raf_P
   rate = k44 * c49 * c45 - kd52 * c50
486. v495 MEK#P +  Raf#P  -> MEK:Raf#P  k45 kd45: MEK_P + Raf_P <=> MEK:Raf_P
   rate = k45 * c49 * c45 - kd45 * c48
487. v496 (MEK#P)_i +  (Raf#P)_i  -> (MEK:Raf#P)_i  k45 kd45: (MEK_P)_i + (Raf_P)_i <=> (MEK:Raf_P)_i
   rate = k45 * c75 * c72 - kd45 * c74
488. v497 MEK#P#P +  Raf#P  -> MEK#P:Raf#P  k47 kd47: MEK_PP + Raf_P <=> MEK_P:Raf_P
   rate = k47 * c51 * c45 - kd47 * c50
489. v498 (Raf#P)_i +  (MEK#P#P)_i  -> (MEK#P:Raf#P)_i  k47 kd47: (Raf_P)_i + (MEK_PP)_i <=> (MEK_P:Raf_P)_i
   rate = k47 * c72 * c77 - kd47 * c76
490. v499 (MEK#P#P)_i +  Pase2  -> (MEK#P#P:Pase2)_i  k48 kd48: (MEK_PP)_i + Pase2 <=> (MEK_PP:Pase2)_i
   rate = k48 * c77 * c53 - kd48 * c78
491. v500 MEK#P#P +  Pase2  -> MEK#P#P:Pase2  k48 kd48: MEK_PP + Pase2 <=> MEK_PP:Pase2
   rate = k48 * c51 * c53 - kd48 * c52
492. v501 MEK#P +  Pase2  -> MEK#P#P:Pase2  k49 kd49: MEK_P + Pase2 <=> MEK_PP:Pase2
   rate = k49 * c49 * c53 - kd49 * c52
493. v502 MEK +  Pase2  -> MEK#P:Pase2  k49 kd49: MEK + Pase2 <=> MEK_P:Pase2
   rate = k49 * c47 * c53 - kd49 * c54
494. v503 MEK +  Pase2  -> (MEK#P:Pase2)_i  k49 kd49: MEK + Pase2 <=> (MEK_P:Pase2)_i
   rate = k49 * c47 * c53 - kd49 * c79
495. v504 (MEK#P)_i +  Pase2  -> (MEK#P#P:Pase2)_i  k49 kd49: (MEK_P)_i + Pase2 <=> (MEK_PP:Pase2)_i
   rate = k49 * c75 * c53 - kd49 * c78
496. v505 Pase2 +  (MEK#P)_i  -> (MEK#P:Pase2)_i  k50 kd50: Pase2 + (MEK_P)_i <=> (MEK_P:Pase2)_i
   rate = k50 * c53 * c75 - kd50 * c79
497. v506 Pase2 +  MEK#P  -> MEK#P:Pase2  k50 kd50: Pase2 + MEK_P <=> MEK_P:Pase2
   rate = k50 * c53 * c49 - kd50 * c54
498. v507 ERK +  MEK#P#P  -> ERK:MEK#P#P  k52 kd44: ERK + MEK_PP <=> ERK:MEK_PP
   rate = k52 * c55 * c51 - kd44 * c56
499. v508 MEK#P#P +  ERK#P  -> ERK#P:MEK#P#P  k52 kd44: MEK_PP + ERK_P <=> ERK_P:MEK_PP
   rate = k52 * c51 * c57 - kd44 * c58
500. v509 ERK +  (MEK#P#P)_i  -> MEK#P#P:ERK  k52 kd44: ERK + (MEK_PP)_i <=> MEK_PP:ERK
   rate = k52 * c55 * c77 - kd44 * c80
501. v510 (MEK#P#P)_i +  (ERK#P)_i  -> MEK#P#P:ERK#P  k52 kd44: (MEK_PP)_i + (ERK_P)_i <=> MEK_PP:ERK_P
   rate = k52 * c77 * c81 - kd44 * c82
502. v511 (ERK#P)_i +  (MEK#P#P)_i  -> MEK#P#P:ERK  k53 kd53: (ERK_P)_i + (MEK_PP)_i <=> MEK_PP:ERK
   rate = k53 * c81 * c77 - kd53 * c80
503. v512 MEK#P#P +  ERK#P  -> ERK:MEK#P#P  k53 kd53: MEK_PP + ERK_P <=> ERK:MEK_PP
   rate = k53 * c51 * c57 - kd53 * c56
504. v513 ERK#P#P +  MEK#P#P  -> ERK#P:MEK#P#P  k55 kd55: ERK_PP + MEK_PP <=> ERK_P:MEK_PP
   rate = k55 * c59 * c51 - kd55 * c58
505. v514 (ERK#P#P)_i +  (MEK#P#P)_i  -> MEK#P#P:ERK#P  k55 kd55: (ERK_PP)_i + (MEK_PP)_i <=> MEK_PP:ERK_P
   rate = k55 * c83 * c77 - kd55 * c82
506. v515 ERK#P#P +  Pase3  -> ERK#P#P:Pase3  k56 kd56: ERK_PP + Pase3 <=> ERK_PP:Pase3
   rate = k56 * c59 * c60 - kd56 * c61
507. v516 (ERK#P#P)_i +  Pase3  -> (ERK#P#P:Pase3)_i  k56 kd56: (ERK_PP)_i + Pase3 <=> (ERK_PP:Pase3)_i
   rate = k56 * c83 * c60 - kd56 * c84
508. v517 (ERK#P)_i +  Pase3  -> (ERK#P#P:Pase3)_i  k57 kd57: (ERK_P)_i + Pase3 <=> (ERK_PP:Pase3)_i
   rate = k57 * c81 * c60 - kd57 * c84
509. v518 ERK#P +  Pase3  -> ERK#P#P:Pase3  k57 kd57: ERK_P + Pase3 <=> ERK_PP:Pase3
   rate = k57 * c57 * c60 - kd57 * c61
510. v519 ERK +  Pase3  -> ERK#P:Pase3  k57 kd57: ERK + Pase3 <=> ERK_P:Pase3
   rate = k57 * c55 * c60 - kd57 * c62
511. v520 ERK +  Pase3  -> (ERK#P:Pase3)_i  k57 kd57: ERK + Pase3 <=> (ERK_P:Pase3)_i
   rate = k57 * c55 * c60 - kd57 * c85
512. v521 Pase3 +  ERK#P  -> ERK#P:Pase3  k58 kd58: Pase3 + ERK_P <=> ERK_P:Pase3
   rate = k58 * c60 * c57 - kd58 * c62
513. v522 Pase3 +  (ERK#P)_i  -> (ERK#P:Pase3)_i  k58 kd58: Pase3 + (ERK_P)_i <=> (ERK_P:Pase3)_i
   rate = k58 * c60 * c81 - kd58 * c85
514. v523 ErbB1:ATP   -> R_degraded  k60 kd60: ErbB1:ATP [endosomal membrane] <=> R_degraded
   rate = k60 * c6 - kd60 * c86
515. v524 2(EGF:ErbB1:ATP) -> R_degraded  k60 kd60: 2(EGF:ErbB1:ATP) [endosomal membrane] <=> R_degraded
   rate = k60 * c11 - kd60 * c86
516. v525 2(EGF:ErbB1)#P:GAP  -> R_degraded  k60 kd60: 2(EGF:ErbB1)_P:GAP [endosomal membrane] <=> R_degraded
   rate = k60 * c17 - kd60 * c86
517. v526 2(EGF:ErbB1)#P:GAP:Grb2   -> R_degraded  k60 kd60: 2(EGF:ErbB1)_P:GAP:Grb2 [endosomal membrane] <=> R_degraded
   rate = k60 * c18 - kd60 * c86
518. v527 2(EGF:ErbB1)#P:GAP:Grb2:Sos  -> R_degraded  k60 kd60: 2(EGF:ErbB1)_P:GAP:Grb2:Sos [endosomal membrane] <=> R_degraded
   rate = k60 * c19 - kd60 * c86
519. v528 2(EGF:ErbB1)#P:GAP:Grb2:Sos:(Ras:GDP)  -> R_degraded  k60 kd60: 2(EGF:ErbB1)_P:GAP:Grb2:Sos:(Ras:GDP) [endosomal membrane] <=> R_degraded
   rate = k60 * c20 - kd60 * c86
520. v529 2(EGF:ErbB1)#P:GAP:Grb2:Sos:(Ras:GTP)  -> R_degraded  k60 kd60: 2(EGF:ErbB1)_P:GAP:Grb2:Sos:(Ras:GTP) [endosomal membrane] <=> R_degraded
   rate = k60 * c21 - kd60 * c86
521. v530 2(EGF:ErbB1)#P:GAP:Shc  -> R_degraded  k60 kd60: 2(EGF:ErbB1)_P:GAP:Shc [endosomal membrane] <=> R_degraded
   rate = k60 * c63 - kd60 * c86
522. v531 2(EGF:ErbB1)#P:GAP:(Shc#P)  -> R_degraded  k60 kd60: 2(EGF:ErbB1)_P:GAP:(Shc_P) [endosomal membrane] <=> R_degraded
   rate = k60 * c64 - kd60 * c86
523. v532 2(EGF:ErbB1)#P:GAP:(Shc#P):Grb2  -> R_degraded  k60 kd60: 2(EGF:ErbB1)_P:GAP:(Shc_P):Grb2 [endosomal membrane] <=> R_degraded
   rate = k60 * c65 - kd60 * c86
524. v533 2(EGF:ErbB1)#P:GAP:(Shc#P):Grb2:Sos  -> R_degraded  k60 kd60: 2(EGF:ErbB1)_P:GAP:(Shc_P):Grb2:Sos [endosomal membrane] <=> R_degraded
   rate = k60 * c66 - kd60 * c86
525. v534 2(EGF:ErbB1)#P:GAP:(Shc#P):Grb2:Sos:(Ras:GDP)  -> R_degraded  k60 kd60: 2(EGF:ErbB1)_P:GAP:(Shc_P):Grb2:Sos:(Ras:GDP) [endosomal membrane] <=> R_degraded
   rate = k60 * c67 - kd60 * c86
526. v535 2(EGF:ErbB1)#P:GAP:(Shc#P):Grb2:Sos:(Ras:GTP) +    -> R_degraded  k60 kd60: 2(EGF:ErbB1)_P:GAP:(Shc_P):Grb2:Sos:(Ras:GTP) [endosomal membrane] <=> R_degraded
   rate = k60 * c68 - kd60 * c86
527. v537 ErbB3  -> R_degraded  k60b kd60b: ErbB3 [endosomal membrane] <=> R_degraded
   rate = k60b * c154 - kd60b * c86
528. v538 ErbB2  -> R_degraded  k60b kd60b: ErbB2 [endosomal membrane] <=> R_degraded
   rate = k60b * c155 - kd60b * c86
529. v539 ErbB4  -> R_degraded  k60b kd60b: ErbB4 [endosomal membrane] <=> R_degraded
   rate = k60b * c156 - kd60b * c86
530. v540 (ErbB1:ErbB2)#P:GAP:(Shc#P):Grb2  -> R_degraded  k60b kd60: (ErbB1:ErbB2)_P:GAP:(Shc_P):Grb2 [endosomal membrane] <=> R_degraded
   rate = k60b * c192 - kd60 * c86
531. v541 (ErbB1:ErbB3)#P:GAP:(Shc#P):Grb2  -> R_degraded  k60b kd60: (ErbB1:ErbB3)_P:GAP:(Shc_P):Grb2 [endosomal membrane] <=> R_degraded
   rate = k60b * c193 - kd60 * c86
532. v542 (ErbB1:ErbB4)#P:GAP:(Shc#P):Grb2  -> R_degraded  k60b kd60: (ErbB1:ErbB4)_P:GAP:(Shc_P):Grb2 [endosomal membrane] <=> R_degraded
   rate = k60b * c194 - kd60 * c86
533. v543 (ErbB1:ErbB2)#P:GAP:(Shc#P):Grb2:Sos  -> R_degraded  k60b kd60: (ErbB1:ErbB2)_P:GAP:(Shc_P):Grb2:Sos [endosomal membrane] <=> R_degraded
   rate = k60b * c201 - kd60 * c86
534. v544 (ErbB1:ErbB3)#P:GAP:(Shc#P):Grb2:Sos  -> R_degraded  k60b kd60: (ErbB1:ErbB3)_P:GAP:(Shc_P):Grb2:Sos [endosomal membrane] <=> R_degraded
   rate = k60b * c202 - kd60 * c86
535. v545 (ErbB1:ErbB4)#P:GAP:(Shc#P):Grb2:Sos  -> R_degraded  k60b kd60: (ErbB1:ErbB4)_P:GAP:(Shc_P):Grb2:Sos [endosomal membrane] <=> R_degraded
   rate = k60b * c203 - kd60 * c86
536. v546 (ErbB1:ErbB2)#P:GAP:(Shc#P):Grb2:Sos:(Ras:GDP)  -> R_degraded  k60b kd60: (ErbB1:ErbB2)_P:GAP:(Shc_P):Grb2:Sos:(Ras:GDP) [endosomal membrane] <=> R_degraded
   rate = k60b * c210 - kd60 * c86
537. v547 (ErbB1:ErbB3)#P:GAP:(Shc#P):Grb2:Sos:(Ras:GDP)  -> R_degraded  k60b kd60: (ErbB1:ErbB3)_P:GAP:(Shc_P):Grb2:Sos:(Ras:GDP) [endosomal membrane] <=> R_degraded
   rate = k60b * c211 - kd60 * c86
538. v548 (ErbB1:ErbB4)#P:GAP:(Shc#P):Grb2:Sos:(Ras:GDP)  -> R_degraded  k60b kd60: (ErbB1:ErbB4)_P:GAP:(Shc_P):Grb2:Sos:(Ras:GDP) [endosomal membrane] <=> R_degraded
   rate = k60b * c212 - kd60 * c86
539. v549 (ErbB1:ErbB2)#P:GAP:(Shc#P):Grb2:Sos:(Ras:GTP)  -> R_degraded  k60b kd60: (ErbB1:ErbB2)_P:GAP:(Shc_P):Grb2:Sos:(Ras:GTP) [endosomal membrane] <=> R_degraded
   rate = k60b * c219 - kd60 * c86
540. v550 (ErbB1:ErbB3)#P:GAP:(Shc#P):Grb2:Sos:(Ras:GTP)  -> R_degraded  k60b kd60: (ErbB1:ErbB3)_P:GAP:(Shc_P):Grb2:Sos:(Ras:GTP) [endosomal membrane] <=> R_degraded
   rate = k60b * c220 - kd60 * c86
541. v551 (ErbB1:ErbB4)#P:GAP:(Shc#P):Grb2:Sos:(Ras:GTP)  -> R_degraded  k60b kd60: (ErbB1:ErbB4)_P:GAP:(Shc_P):Grb2:Sos:(Ras:GTP) [endosomal membrane] <=> R_degraded
   rate = k60b * c221 - kd60 * c86
542. v552 (ErbB1:ErbB2)#P:GAP:Grb2  -> R_degraded  k60b kd60: (ErbB1:ErbB2)_P:GAP:Grb2 [endosomal membrane] <=> R_degraded
   rate = k60b * c228 - kd60 * c86
543. v553 (ErbB1:ErbB3)#P:GAP:Grb2  -> R_degraded  k60b kd60: (ErbB1:ErbB3)_P:GAP:Grb2 [endosomal membrane] <=> R_degraded
   rate = k60b * c229 - kd60 * c86
544. v554 (ErbB1:ErbB4)#P:GAP:Grb2  -> R_degraded  k60b kd60: (ErbB1:ErbB4)_P:GAP:Grb2 [endosomal membrane] <=> R_degraded
   rate = k60b * c230 - kd60 * c86
545. v555 (ErbB1:ErbB2)#P:GAP:Grb2:Sos:(Ras:GDP)  -> R_degraded  k60b kd60: (ErbB1:ErbB2)_P:GAP:Grb2:Sos:(Ras:GDP) [endosomal membrane] <=> R_degraded
   rate = k60b * c246 - kd60 * c86
546. v556 (ErbB1:ErbB3)#P:GAP:Grb2:Sos:(Ras:GDP)  -> R_degraded  k60b kd60: (ErbB1:ErbB3)_P:GAP:Grb2:Sos:(Ras:GDP) [endosomal membrane] <=> R_degraded
   rate = k60b * c247 - kd60 * c86
547. v557 (ErbB1:ErbB4)#P:GAP:Grb2:Sos:(Ras:GDP)  -> R_degraded  k60b kd60: (ErbB1:ErbB4)_P:GAP:Grb2:Sos:(Ras:GDP) [endosomal membrane] <=> R_degraded
   rate = k60b * c248 - kd60 * c86
548. v558 (ErbB1:ErbB2)#P:GAP:Grb2:Sos:(Ras:GTP)  -> R_degraded  k60b kd60: (ErbB1:ErbB2)_P:GAP:Grb2:Sos:(Ras:GTP) [endosomal membrane] <=> R_degraded
   rate = k60b * c255 - kd60 * c86
549. v559 (ErbB1:ErbB3)#P:GAP:Grb2:Sos:(Ras:GTP)  -> R_degraded  k60b kd60: (ErbB1:ErbB3)_P:GAP:Grb2:Sos:(Ras:GTP) [endosomal membrane] <=> R_degraded
   rate = k60b * c256 - kd60 * c86
550. v560 (ErbB1:ErbB4)#P:GAP:Grb2:Sos:(Ras:GTP)  -> R_degraded  k60b kd60: (ErbB1:ErbB4)_P:GAP:Grb2:Sos:(Ras:GTP) [endosomal membrane] <=> R_degraded
   rate = k60b * c257 - kd60 * c86
551. v563 (ErbB1:ErbB2)#P:GAP:Grb2:Sos  -> R_degraded  k60b kd60: (ErbB1:ErbB2)_P:GAP:Grb2:Sos [endosomal membrane] <=> R_degraded
   rate = k60b * c237 - kd60 * c86
552. v564 (ErbB1:ErbB3)#P:GAP:Grb2:Sos  -> R_degraded  k60b kd60: (ErbB1:ErbB3)_P:GAP:Grb2:Sos [endosomal membrane] <=> R_degraded
   rate = k60b * c238 - kd60 * c86
553. v565 (ErbB1:ErbB4)#P:GAP:Grb2:Sos  -> R_degraded  k60b kd60: (ErbB1:ErbB4)_P:GAP:Grb2:Sos [endosomal membrane] <=> R_degraded
   rate = k60b * c239 - kd60 * c86
554. v566 2(ErbB2)  -> R_degraded  k60b kd60: 2(ErbB2) <=> R_degraded
   rate = k60b * c425 - kd60 * c86
555. v567 2(ErbB2)#P:GAP  -> R_degraded  k60b kd60: 2(ErbB2)_P:GAP [endosomal membrane] <=> R_degraded
   rate = k60b * c293 - kd60 * c86
556. v568 2(ErbB2)#P:GAP:Shc -> R_degraded  k60b kd60: 2(ErbB2)_P:GAP:Shc [endosomal membrane] <=> R_degraded
   rate = k60b * c296 - kd60 * c86
557. v569 2(ErbB2)#P:GAP:(Shc#P) -> R_degraded  k60b kd60: 2(ErbB2)_P:GAP:(Shc_P) [endosomal membrane] <=> R_degraded
   rate = k60b * c299 - kd60 * c86
558. v570 2(ErbB2)#P:GAP:(Shc#P):Grb2 -> R_degraded  k60b kd60: 2(ErbB2)_P:GAP:(Shc_P):Grb2 [endosomal membrane] <=> R_degraded
   rate = k60b * c302 - kd60 * c86
559. v572 2(ErbB2)#P:GAP:(Shc#P):Grb2:Sos:(Ras:GDP)   -> R_degraded  k60b kd60: 2(ErbB2)_P:GAP:(Shc_P):Grb2:Sos:(Ras:GDP) [endosomal membrane] <=> R_degraded
   rate = k60b * c308 - kd60 * c86
560. v573 2(ErbB2)#P:GAP:(Shc#P):Grb2:Sos:(Ras:GTP)   -> R_degraded  k60b kd60: 2(ErbB2)_P:GAP:(Shc_P):Grb2:Sos:(Ras:GTP) [endosomal membrane] <=> R_degraded
   rate = k60b * c311 - kd60 * c86
561. v574 2(ErbB2)#P:GAP:Grb2   -> R_degraded  k60b kd60: 2(ErbB2)_P:GAP:Grb2 [endosomal membrane] <=> R_degraded
   rate = k60b * c314 - kd60 * c86
562. v575 2(ErbB2)#P:GAP:Grb2:Sos   -> R_degraded  k60b kd60: 2(ErbB2)_P:GAP:Grb2:Sos [endosomal membrane] <=> R_degraded
   rate = k60b * c317 - kd60 * c86
563. v576 2(ErbB2)#P:GAP:Grb2:Sos:(Ras:GDP)   -> R_degraded  k60b kd60: 2(ErbB2)_P:GAP:Grb2:Sos:(Ras:GDP) [endosomal membrane] <=> R_degraded
   rate = k60b * c320 - kd60 * c86
564. v577 2(ErbB2)#P:GAP:Grb2:Sos:(Ras:GTP)  -> R_degraded  k60b kd60: 2(ErbB2)_P:GAP:Grb2:Sos:(Ras:GTP) [endosomal membrane] <=> R_degraded
   rate = k60b * c323 - kd60 * c86
565. v579 (ErbB3:ErbB2)#P:GAP:Shc  -> R_degraded  k60c kd60: (ErbB3:ErbB2)_P:GAP:Shc [endosomal membrane] <=> R_degraded
   rate = k60c * c349 - kd60 * c86
566. v580 (ErbB4:ErbB2)#P:GAP:Shc   -> R_degraded  k60c kd60: (ErbB4:ErbB2)_P:GAP:Shc [endosomal membrane] <=> R_degraded
   rate = k60c * c350 - kd60 * c86
567. v581 (ErbB3:ErbB2)#P:GAP:(Shc#P)   -> R_degraded  k60c kd60: (ErbB3:ErbB2)_P:GAP:(Shc_P) [endosomal membrane] <=> R_degraded
   rate = k60c * c353 - kd60 * c86
568. v582 (ErbB4:ErbB2)#P:GAP:(Shc#P)   -> R_degraded  k60c kd60: (ErbB4:ErbB2)_P:GAP:(Shc_P) [endosomal membrane] <=> R_degraded
   rate = k60c * c356 - kd60 * c86
569. v583 (ErbB3:ErbB2)#P:GAP:(Shc#P):Grb2  -> R_degraded  k60c kd60: (ErbB3:ErbB2)_P:GAP:(Shc_P):Grb2 [endosomal membrane] <=> R_degraded
   rate = k60c * c359 - kd60 * c86
570. v584 (ErbB4:ErbB2)#P:GAP:(Shc#P):Grb2:Sos  -> R_degraded  k60c kd60: (ErbB4:ErbB2)_P:GAP:(Shc_P):Grb2:Sos [endosomal membrane] <=> R_degraded
   rate = k60c * c368 - kd60 * c86
571. v585 (ErbB4:ErbB2)#P:GAP:(Shc#P):Grb2  -> R_degraded  k60c kd60: (ErbB4:ErbB2)_P:GAP:(Shc_P):Grb2 [endosomal membrane] <=> R_degraded
   rate = k60c * c362 - kd60 * c86
572. v586 (ErbB3:ErbB2)#P:GAP:(Shc#P):Grb2:Sos  -> R_degraded  k60c kd60: (ErbB3:ErbB2)_P:GAP:(Shc_P):Grb2:Sos [endosomal membrane] <=> R_degraded
   rate = k60c * c365 - kd60 * c86
573. v587 (ErbB3:ErbB2)#P:GAP:(Shc#P):Grb2:Sos:(Ras:GTP) -> R_degraded  k60c kd60: (ErbB3:ErbB2)_P:GAP:(Shc_P):Grb2:Sos:(Ras:GTP) [endosomal membrane] <=> R_degraded
   rate = k60c * c377 - kd60 * c86
574. v588 (ErbB4:ErbB2)#P:GAP:(Shc#P):Grb2:Sos:(Ras:GTP) -> R_degraded  k60c kd60: (ErbB4:ErbB2)_P:GAP:(Shc_P):Grb2:Sos:(Ras:GTP) [endosomal membrane] <=> R_degraded
   rate = k60c * c380 - kd60 * c86
575. v589 (ErbB4:ErbB2)#P:GAP:Grb2 -> R_degraded  k60c kd60: (ErbB4:ErbB2)_P:GAP:Grb2 [endosomal membrane] <=> R_degraded
   rate = k60c * c386 - kd60 * c86
576. v590 (ErbB3:ErbB2)#P:GAP:Grb2 -> R_degraded  k60c kd60: (ErbB3:ErbB2)_P:GAP:Grb2 [endosomal membrane] <=> R_degraded
   rate = k60c * c383 - kd60 * c86
577. v591 (ErbB3:ErbB2)#P:GAP:Grb2:Sos  -> R_degraded  k60c kd60: (ErbB3:ErbB2)_P:GAP:Grb2:Sos [endosomal membrane] <=> R_degraded
   rate = k60c * c389 - kd60 * c86
578. v592 (ErbB4:ErbB2)#P:GAP:Grb2:Sos  -> R_degraded  k60c kd60: (ErbB4:ErbB2)_P:GAP:Grb2:Sos [endosomal membrane] <=> R_degraded
   rate = k60c * c392 - kd60 * c86
579. v593 (ErbB3:ErbB2)#P:GAP:(Shc#P):Grb2:Sos:(Ras:GDP) -> R_degraded  k60c kd60: (ErbB3:ErbB2)_P:GAP:(Shc_P):Grb2:Sos:(Ras:GDP) [endosomal membrane] <=> R_degraded
   rate = k60c * c371 - kd60 * c86
580. v594 (ErbB4:ErbB2)#P:GAP:(Shc#P):Grb2:Sos:(Ras:GDP) -> R_degraded  k60c kd60: (ErbB4:ErbB2)_P:GAP:(Shc_P):Grb2:Sos:(Ras:GDP) [endosomal membrane] <=> R_degraded
   rate = k60c * c374 - kd60 * c86
581. v595 (ErbB3:ErbB2)#P:GAP:Grb2:Sos:(Ras:GDP)  -> R_degraded  k60c kd60: (ErbB3:ErbB2)_P:GAP:Grb2:Sos:(Ras:GDP) [endosomal membrane] <=> R_degraded
   rate = k60c * c395 - kd60 * c86
582. v596 (ErbB4:ErbB2)#P:GAP:Grb2:Sos:(Ras:GDP) -> R_degraded  k60c kd60: (ErbB4:ErbB2)_P:GAP:Grb2:Sos:(Ras:GDP) [endosomal membrane] <=> R_degraded
   rate = k60c * c398 - kd60 * c86
583. v597 (ErbB3:ErbB2)#P:GAP:Grb2:Sos:(Ras:GTP)  -> R_degraded  k60c kd60: (ErbB3:ErbB2)_P:GAP:Grb2:Sos:(Ras:GTP) [endosomal membrane] <=> R_degraded
   rate = k60c * c401 - kd60 * c86
584. v598 (ErbB4:ErbB2)#P:GAP:Grb2:Sos:(Ras:GTP)  -> R_degraded  k60c kd60: (ErbB4:ErbB2)_P:GAP:Grb2:Sos:(Ras:GTP) [endosomal membrane] <=> R_degraded
   rate = k60c * c404 - kd60 * c86
585. v599 EGF   -> EGF_degraded  k61 kd61: EGF [endosomes] <=> EGF_degraded
   rate = k61 * c16 - kd61 * c13
586. v600 (EGF:ErbB1:ErbB2)  -> R_degraded  k62b kd60b: (EGF:ErbB1:ErbB2) <=> R_degraded
   rate = k62b * c159 - kd60b * c86
587. v601 (EGF:ErbB1:ErbB3)  -> R_degraded  k62b kd60b: (EGF:ErbB1:ErbB3) <=> R_degraded
   rate = k62b * c160 - kd60b * c86
588. v602 (EGF:ErbB1:ErbB4)   -> R_degraded  k62b kd60b: (EGF:ErbB1:ErbB4) <=> R_degraded
   rate = k62b * c161 - kd60b * c86
589. v603 (HRG:ErbB3:ErbB1)  -> R_degraded  k62b kd60b: (HRG:ErbB3:ErbB1) [endosomal membrane] <=> R_degraded
   rate = k62b * c518 - kd60b * c86
590. v604 (HRG:ErbB4:ErbB1)   -> R_degraded  k62b kd60b: (HRG:ErbB4:ErbB1) [endosomal membrane] <=> R_degraded
   rate = k62b * c519 - kd60b * c86
591. v605 (HRG:ErbB3):ErbB2)  -> R_degraded  k62b kd60b: (HRG:ErbB3):ErbB2) <=> R_degraded
   rate = k62b * c421 - kd60b * c86

This is Chen2009 - ErbB Signaling (BioModels BIOMD0000000255).

Organism: Homo sapiens
Publication: PMID 19156131
Annotated as: GO:0007265, GO:0000165, Reactome REACT_9417.3, GO:0007173

This is A431 IERMv1.0 model described in the article
Input-output behavior of ErbB signaling pathways as revealed by a mass action model trained against dynamic data.
William W Chen, Birgit Schoeberl, Paul J Jasper, Mario Niepel, Ulrik B Nielsen, Douglas A Lauffenburger and Peter K Sorger. Molecular Systems Biology 2009; 5:239. PMID: 19156131 , DOI: 10.1038/msb.2008.74
Abstract:
The ErbB signaling pathways, which regulate diverse physiological responses such as cell survival, proliferation and motility, have been subjected to extensive molecular analysis. Nonetheless, it remains poorly understood how different ligands induce different responses and how this is affected by oncogenic mutations. To quantify signal flow through ErbB-activated pathways we have constructed, trained and analyzed a mass action model of immediate-early signaling involving ErbB1-4 receptors (EGFR, HER2/Neu2, ErbB3 and ErbB4), and the MAPK and PI3K/Akt cascades. We find that parameter sensitivity is strongly dependent on the feature (e.g. ERK or Akt activation) or condition (e.g. EGF or heregulin stimulation) under examination and that this context dependence is informative with respect to mechanisms of signal propagation. Modeling predicts log-linear amplification so that significant ERK and Akt activation is observed at ligand concentrations far below the K(d) for receptor binding. However, MAPK and Akt modules isolated from the ErbB model continue to exhibit switch-like responses. Thus, key system-wide features of ErbB signaling arise from nonlinear interaction among signaling elements, the properties of which appear quite different in context and in isolation.
The sbml model is available as supplemental material to the article and at http://www.cdpcenter.org/resources/models/chen-et-al-2008/ . It was slightly changed to make it valid SBML and to incorporate the step functions, described in the readme file and needed for inhibitor preincubation. the equilibration processes end at 1800 sec, so to reproduce the dynamics shown in the publication and supplemental material, only the time points after 1800 need to be considered. The parameter set is the hand fitted one used for Sfigure 3 in the supplemental materials. All species are in molecules, apart from HRG, EGF and Inh, which are in M.
The results shown in SFigure 3 can be calculated dividing the parameters ERK_PP , AKT_PP and ERB_B1_P_tot by ERK_t , AKT_t and EGFR_t , respectively. Somehow we did not find the right scaleing factor for the phosphorylated ErbB1 receptor. Therefore the model does only qualitatively reproduces the timecourses shown in the first row of Sfigure 3. (part 7 of 9)